COLORECTAL CANCER, SUSCEPTIBILITY TO, 4
Organism: Homo sapiens
Source: DisGeNet, disease

Members (2):
- BMPR1A, GREM1